# WRKY3 regulon

Organism: Arabidopsis thaliana
Source: ATRM (Arabidopsis Transcriptional Regulatory Map)

Activated targets (2):
- LOX3 (AT1G17420), lipoxygenase 3: PMID 18641266
- WRKY6 (AT1G62300), WRKY family transcription factor: PMID 18641266

Regulator gene: AT2G03340, WRKY DNA-binding protein 3
